MNXR134486: reaction in the MetaNetX namespace

Reaction: NADH + phenyl acetate = 6-hydroxyhexanoate + NAD(+)
Not balanced or not checked.

The same reaction in each source database:
- ModelSEED rxn03348: NADH + PACT = NAD + 6-Hydroxyhexanoate
